GNA15 (Homo sapiens): relations recorded in NCI Pathway Interaction Database
These relations were computed from reaction records, so a cited paper may support only one of the underlying steps.

GNA15 catalyses a step that follows the step catalysed by PIP5K1A [PMID 1319997, 1333955, 1644792, 2550068, 2558572, 2841328 and 37 more].